STEAP3: pathway-derived functional interactions
Reactome functional interaction network. Organism: Homo sapiens.

- STEAP3 is functionally linked, without direction, to [same complex, shared input] BNIP3L.